Microglia mediated neuronal apoptosis in post‐TBI cognitive impairment
Microglia in Post‐Traumatic Brain Injury (TBI) Cognitive Impairment: From Pathological Changes to Therapeutic Approaches. Ningcen Li, et al. CNS Neurosci Ther. 2025 Aug;31(8). PMC12358736, F1

Microglia mediated neuronal apoptosis in post‐TBI cognitive impairment. The intrinsic pathway is triggered by signals from within the cell, usually in response to internal stress such as oxidative stress, DNA damage, Ca2+ overload and hypoxia. The activation of extrinsic pathways is achieved through the binding of ligands to death receptors. FADD, fas associated death domain protein; FasL, fas ligand; NMDAR, N‐methyl‐D‐aspartate receptor; RNS, reactive nitrogen species; ROS, reactive oxygen species

Automatic matches of the figure's words to Homo sapiens gene names (unchecked): TNF, FAS, FADD, BAX
Automatic matches of the figure's words to Mus musculus gene names (unchecked): Tnf, Fasl, Fas, Fadd, oh, Bax
